Pathway: CMP-3-deoxy-D-manno-octulosonate biosynthesis
Organism: Acidithiobacillus ferrooxidans (strain ATCC 53993 / BNL-5-31) (Leptospirillum ferrooxidans (ATCC 53993))

Class: Nucleotide-sugar biosynthesis

Sub-pathway: CMP-3-deoxy-D-manno-octulosonate from 3-deoxy-D-manno-octulosonate and CTP
Step 1 of 1: 3-deoxy-manno-octulosonate cytidylyltransferase, gene kdsB (Lferr_0651), UniProt B5EMX4, EC 2.7.7.38
  3-deoxy-alpha-D-manno-oct-2-ulosonate + CTP = CMP-3-deoxy-beta-D-manno-octulosonate + diphosphate [RHEA:23448]
  Location: Cytoplasm
  Function: Activates KDO (a required 8-carbon sugar) for incorporation into bacterial lipopolysaccharide in Gram-negative bacteria.
  Evidence for the pathway: by sequence model
